Pathway: molybdopterin biosynthesis
Organism: Desulfatibacillum aliphaticivorans

Class: Cofactor biosynthesis

Member: Cyclic pyranopterin monophosphate synthase, gene moaC (Dalk_4138), UniProt B8FMV2, EC 4.6.1.17
  (8S)-3',8-cyclo-7,8-dihydroguanosine 5'-triphosphate = cyclic pyranopterin phosphate + diphosphate [RHEA:49580]
  Function: Catalyzes the conversion of (8S)-3',8-cyclo-7,8-dihydroguanosine 5'-triphosphate to cyclic pyranopterin monophosphate (cPMP).
  Evidence for the pathway: by sequence model
